Caption: Signaling pathway to Akt, eNOS, and Ca/CaM downstream of VEGFR2. (A) Phosphorylated VEGFR2 (pR2) activates pSrc that transduces the signal to PI3K/AKT via Axl-1. Activation of pR2 leads to PLCγ activation that eventually results in Ca elevation and Ca/CaM activation. Ca/CaM is necessary for eNOS dissociation from caveolin-1 and initial activation. Activated Akt phosphorylated eNOS and fully activates it. (B) Ca cycling modules that include plasma membrane and SERCA Ca pumps, IP3-sensitive Ca release channels, and CRAC channels.
Paper: Computer Simulation of TSP1 Inhibition of VEGF–Akt–eNOS: An Angiogenesis Triple Threat. Hojjat Bazzazi, et al. Front Physiol. 2018;9:644. PMC5988849, F2
Pathway figure: Signaling pathway to Akt, eNOS, and Ca/CaM downstream of VEGFR2
